beta-L-Arabinopyranose
KEGG compound C02479
Also called: beta-L-Arabinose

Properties
- Formula: C5H10O5
- Exact mass: 150.0528
- Mol weight: 150.13

Reactions
- beta-L-Arabinopyranose <=> L-Ribulose (R12991, EC 5.3.1.4)

Cross-references
- CAS: 7296-56-2
- PubChem: 5494
- ChEBI: 40886
- PDB-CCD: ARB[PDBj]
- J-GLOBAL: J14.786I
